Suppression of  T cell activation
Key event 1702, AOP-Wiki

Level of organisation: Cellular
Cell type: T cell
Organ: immune system
Component: process T cell activation involved in immune response (GO:0002286), object T cell (CL:0000084), action decreased
Upstream events: Inhibition, Nuclear factor kappa B (NF-kB)
Downstream events: Impairment, T-cell dependent antibody response
Taxa (evidence): Homo sapiens (high), Mus musculus (high), Rattus norvegicus (high)
Life stages: All life stages (high)
Sex: Unspecific (high)

Part of:
- Impaired IL-1R1 signaling leading to Impaired T-Cell Dependent Antibody Response (AOP 277, as key event)

How it works:
T cells are key orchestrators of the response against pathogens and are also fundamental in maintaining self-tolerance. A number of clinically important conditions have been described in which T-cell functions are altered, as in AIDS or upon immunosuppression after application of various immunosuppressive drugs to treat autoimmune disorders or allogeneic graft rejection. T-cell progenitors differentiate in the thymus into immature T cells that acquire the expression of the T-cell receptor (TCR), which recognizes antigen peptides from pathogens presented along with major histocompatibility complex (MHC). In addition to the TCR, T cells are characterized by expression of the co-receptor molecules CD4 and CD8 on their cell surface. CD4+ T cells, also called T helper (Th) cells, recognize antigen/MHC-II complexes on antigen presenting cells (APCs) and coordinate the activation of other immune cells including B cells, macrophages, etc.
Therefore, CD4+ T cells are crucial for coordination of the immune response and for the elimination of invading pathogens. On the other hand, CD8+ T cells, referred to as T cytotoxic cells, recognize antigen/MHC-I complexes and are responsible for the killing of pathogen-infected cells.
T-cell activation and differentiation depends on antigen presenting cells (APCs) such as dendritic cells (DCs), macrophages and B cells. Depending on the insult affecting a given tissue, . Different subsets of DCs can be generated that in turn are able to coordinate the differentiation of a particular Th subset. To date, the following Th subsets have been described: Th1, Th2, Th9, Th17, Th22, Tfh (follicular helper T cells), Tr1 (type 1regulatory T cells) and Treg (regulatory T cells), each possessing a specific function in the elimination of pathogens. (reviewed by Simeoni et al. (Simeoni et al., 2016))
Although CD4 T cells are able to commit to Th1, Th2 and Th17 lineages in the absence of IL-1R signaling at steady state, these committed CD4 T cells are unable to effectively secrete their cytokines upon TCR ligation. Namely, IL-1 is indispensable for CD4 T cell effector function. (Lin et al, 2015)
Moreover, since full activation of B cells and antibody production and class switch depends on T cell help. The impaired activation of T cells leads to impaired B cell activation and antibody production (reviewed by Mok (Mok, 2010)).

How it is measured or detected:
T cell activation can be evaluated by measuring IL-2 production by ELISA or T cell proliferation by incorporation of the analysis of CFSE labeled T cells or [3H]thymidine incorporation.

Taxonomic applicability:
Although sex differences in immune responses are well known (Klein and Flanagan, 2016), there is no reports regarding the sex difference in IL-1 production, IL-1 function or susceptibility to infection as adverse effect of IL-1 blocking agent. Again, age-dependent difference in IL-1 signaling is not known.
The IL1B gene is conserved in human, chimpanzee, Rhesus monkey, dog, cow, mouse, rat, and frog (https://www.ncbi.nlm.nih.gov/homologene/481), and the Myd88 gene is conserved in human, chimpanzee, Rhesus monkey, dog, cow, rat, mouse, chicken, zebrafish, mosquito, and frog (https://www.ncbi.nlm.nih.gov/homologene?Db=homologene&Cmd=Retrieve&list_uids=1849).
The NFKB1 gene is conserved in chimpanzee, Rhesus monkey, dog, cow, mouse, rat, chicken, and frog.
275 organisms have orthologs with human gene NFKB1.
(https://www.ncbi.nlm.nih.gov/gene/4790)
The lower level of stress-induced IL-1b expression is demonstrated in the aged murine keratinocytes (Pilkington et al., 2018).
The IL-1b production by mouse oral mucosal leukocytes stimulated with candida albicans was reduced with aging (Bhaskaran et al., 2020).
The baseline IL-1 signaling of the upper respiratory tract lavage was reduced in murine newborn mice (Kuipers et al., 2018).

References:
Lin, D., Lei, L., Zhang, Y., et al. (2015), Secreted IL-1alpha promotes T-cell activation and expansion of CD11b(+) Gr1(+) cells in carbon tetrachloride-induced liver injury in mice. Eur J Immunol 45: 2084-2098, 10.1002/eji.201445195
Mok, M.Y. (2010), The immunological basis of B-cell therapy in systemic lupus erythematosus. Int J Rheum Dis 13: 3-11, 10.1111/j.1756-185X.2009.01458.x
Simeoni, L., Thurm, C., Kritikos, A., et al. (2016), Redox homeostasis, T cells and kidney diseases: three faces in the dark. Clin Kidney J 9: 1-10, 10.1093/ckj/sfv135
Weih, F., Carrasco, D., Durham, S.K., et al. (1995), Multiorgan inflammation and hematopoietic abnormalities in mice with a targeted disruption of RelB, a member of the NF-kappa B/Rel family. Cell 80: 331-340,